Pathway figure: Homocysteine metabolic pathway
Paper: Homocystinuria with Stroke and Positive Familial History. Ali Mazaheri, et al. Adv Biomed Res. 2017;6:132. PMC5674651, F2
Candidate Homo sapiens genes, from OCR of the figure and alias matching: BHMT, MTR, MTHFR, CBS

Caption: Homocysteine metabolic pathway. The case and her brother
